RHEA:15321: 3,9-dihydroxypterocarpan 6a-monooxygenase

Enzyme classification: EC 1.14.14.93, 3,9-dihydroxypterocarpan 6a-monooxygenase
Equation: (6aR,11aR)-3,9-dihydroxypterocarpan + reduced [NADPH--hemoprotein reductase] + O2 = (6aS,11aS)-3,6a,9-trihydroxypterocarpan + oxidized [NADPH--hemoprotein reductase] + H2O + H(+)
Left side:
- (6aR,11aR)-3,9-dihydroxypterocarpan: CHEBI:15648; formula C15H12O4, charge 0; SMILES Oc1ccc2c(c1)O[C@H]1c3ccc(O)cc3OC[C@@H]21
- reduced [NADPH--hemoprotein reductase]: GENERIC:11964; reactive part FMNH2 (CHEBI:57618)
- O2 [dioxygen]: CHEBI:15379; formula O2, charge 0; SMILES O=O
Right side:
- (6aS,11aS)-3,6a,9-trihydroxypterocarpan [3,6,9-trihydroxypterocarpan]: CHEBI:15649; formula C15H12O5, charge 0; SMILES Oc1ccc2c(c1)OC[C@@]1(O)c3ccc(O)cc3O[C@@H]21
- oxidized [NADPH--hemoprotein reductase]: GENERIC:11965; reactive part FMN (CHEBI:58210)
- H2O [water]: CHEBI:15377; formula H2O, charge 0; SMILES O
- H(+) [hydron]: CHEBI:15378; formula H, charge 1; SMILES [H+]
Reaction SMILES (left to right): [H][C@@]12COC3=C(/C=C\C(O)=C/3)[C@]1([H])OC1=CC(O)=CC=C12.CC1=C(C)C=C2C(=C1)NC1=C(NC(=O)NC1=O)N2C[C@H](O)[C@H](O)[C@H](O)COP(=O)([O-])[O-].O=O>>[H][C@@]12OC3=CC(O)=CC=C3[C@]1(O)COC1=C2C=CC(O)=C1.CC1=C(C)C=C2C(=C1)/N=C1/C(=O)[N-]C(=O)N=C1N2C[C@H](O)[C@H](O)[C@H](O)COP(=O)([O-])[O-].[H]O[H].[H+]
Status: approved, chemically balanced.
Gene Ontology function: GO:0047082 3,9-dihydroxypterocarpan 6a-monooxygenase activity
Cross-references: MetaCyc RXN-4505; KEGG R03452

Enzymes curated in Swiss-Prot (1 proteins, 1 organisms):
- Glycine max (Soybean) (Glycine hispida): CYP93A1, 3,9-dihydroxypterocarpan 6A-monooxygenase (Q42798; experimental; PMID:9720921)

Literature: PMID:6540173
